Organism: Saccharomyces cerevisiae S288C

Components:
1. ROT2 (Glucosidase 2 subunit alpha, UniProt P38138)
2. GTB1 (Glucosidase 2 subunit beta, UniProt Q04924)

EC: 3.2.1.207
Rhea reactions: RHEA:55996, RHEA:56000
Evidence: physical interaction evidence used in manual assertion (ECO:0000353); intact:EBI-977654

Complex: Glucosidase II complex
Complex Portal accession: CPX-417
Also called: G-II complex; Glucosidase 2 complex; Alpha-glucosidase II complex

Glycoprotein-processing enzyme that successively cleaves the innermost two alpha1,3-linked glucose residues from N-linked oligosaccharides in the endoplasmic reticulum during glycoprotein biogenesis. The enzyme has dual activity, cleaving two alpha1,3-linked glucose residues in succession from Glc2Man9GlcNAc2 (G2M9) to Glc1Man9GlcNAc2 (G1M9) (cleavage-1), and then to Man9GlcNAc2 (M9) (cleavage-2). G1M9 plays a key role in glycoprotein quality control in the ER, because it is a primary ligand of the lectin chaperones calnexin (CNX) and calreticulin (CRT). Therefore, the cleavage-2 activity provides an exit for correctly folded glycoproteins from the CNX/CRT cycle, while the cleavage-1 activity provides an entry for immature glycoproteins into the cycle.

Properties: Lumenally-oriented soluble enzyme

Gene Ontology: glucosidase II complex (GO:0017177); N-glycan processing (GO:0006491); polysaccharide biosynthetic process (GO:0000271); fungal-type cell wall beta-glucan biosynthetic process (GO:0070880); Glc2Man9GlcNAc2 oligosaccharide glucosidase activity (GO:0106407)